MNXR179618: RXNQT-4153

Reaction: S-adenosyl-L-homocysteine + CPDQT-13 = S-adenosyl-L-methionine + CPDQT-14
Not balanced or not checked.
Compounds:
- S-adenosyl-L-homocysteine (MNXM1102167; chebi:57856), C14H20N6O5S, charge 0, SMILES NC1=NC=NC2=C1N=CN2[C@@H]1O[C@H](CSCC[C@H]([NH3+])C(=O)[O-])[C@@H](O)[C@H]1O
- CPDQT-13 (MNXM507099; seedM:cpd29741)
- S-adenosyl-L-methionine (MNXM1363767; chebi:59789), C15H23N6O5S, charge 1, SMILES C[S+](CC[C@H]([NH3+])C(=O)[O-])C[C@H]1O[C@@H](N2C=NC3=C2N=CN=C3N)[C@H](O)[C@@H]1O
- CPDQT-14 (MNXM507100; seedM:cpd29742)

The same reaction in each source database:
- ModelSEED rxn31061 (RXNQT-4153; reac_1271): S-Adenosyl-L-methionine + CPDQT-14 = S-Adenosyl-homocysteine + CPDQT-13
